Relations of Homo sapiens PIWIL4 in Comparative Toxicogenomics Database, through Pathway Commons
Gene-to-gene relations here were derived automatically, often by joining two papers through a shared chemical. They need not mean that one gene acts on the other.

PIWIL4 has its expression controlled by NOG [PMID 27188386].
PIWIL4 has its state changed by CXCL8 [PMID 25435355, 28238931]; HSPA1A [PMID 25435355, 31730894].
PIWIL4 is affected by Copper [PMID 20971185]; acrylamide [PMID 32763439]; all-trans-retinoic acid [PMID 23724009, 33167477]; benzo[a]pyrene [PMID 25435355]; butanal [PMID 26079696]; copper(II) sulfate [PMID 19549813]; dorsomorphin [PMID 27188386]; rotenone [PMID 29955902]; silicon dioxide [PMID 25895662]; valproic acid [PMID 24383497, 25979313, 26272509, 27188386, 29154799].